Reaction: H2O + XTP <-> Diphosphate + XMP (SABIO-RK)

Homo sapiens: nucleoside-triphosphate diphosphatase (EC 3.6.1.9), ITPA (Q9BY32). Source: Cloning, expression, and characterization of a human inosine triphosphate pyrophosphatase encoded by the itpa gene (PMID 11278832).
  - XTP + H2O => XMP + Diphosphate; tissue fetal brain; rate law Michaelis-Menten; recombinant; pH 8.5, 37 °C; Km(XTP) 0.00057 ± 0.00021 M, Vmax 0.028 ± 0.006167 mol s^-1 g^-1, kcat 640 ± 140 s^-1, concentration(unknown compound) 1.88e-05 mg/ml, kcat/Km(XTP) 1.12e+06 ± 4.8e+05 M^-1 s^-1, concentration(XTP) 5.6e-05 to 0.00125 M
Methanocaldococcus jannaschii: nucleoside-triphosphate diphosphatase (EC 3.6.1.9), MJ0226 (Q57679). Source: Structure-based identification of a novel NTPase from Methanococcus jannaschii (PMID 10404228).
  - H2O + XTP => XMP + Diphosphate; recombinant; pH 7.6, 80 °C; kcat 1009 s^-1, concentration(unknown compound) 0.0001558 M, kcat/Km(XTP) 1.02e+07 M^-1 s^-1, Km(XTP) 0.0001 M